Organism: Homo sapiens

Regulation collected from pathway and interaction resources:
- HIF1A (Hypoxia-inducible factor 1-alpha) regulates transcription of [this gene product] [HTRIdb; PMID 19828020]

Intercellular roles and location: intracellular, secreted, transmembrane

Target: GLTPD2
Identifier: A6NH11
Protein name: Glycolipid transfer protein domain-containing protein 2